MNXR157132: Exchange reaction for taurine conjugate of S-ibuprofen in hepatic vein

Reaction: Taurine conjugate of S-ibuprofen (MNXM1094242) [side 1] = Taurine conjugate of S-ibuprofen (MNXM1094242) [side 2]
Mass and charge balanced. Transport between compartments.
Compounds:
- Taurine conjugate of S-ibuprofen (MNXM1094242; biggM:tauribup__S), C15H22NO4S, charge -1, SMILES CC(C)CC1=CC=C(C(C)C([O-])=NCCS(=O)(=O)O)C=C1

The same reaction in each source database:
- BiGG EX_tauribup__S_e (Exchange reaction for taurine conjugate of S-ibuprofen in hepatic vein): Taurine conjugate of S-ibuprofen [model boundary] = Taurine conjugate of S-ibuprofen [extracellular]
- BiGG TAURIBUP_Sthv (Release of taurine conjugate of S-ibuprofen into hepatic vein): Taurine conjugate of S-ibuprofen [extracellular] = Taurine conjugate of S-ibuprofen [cytosol]
- VMH TAURIBUP_Sthv: taurine conjugate of S-ibuprofen [cytosol] => taurine conjugate of S-ibuprofen [extracellular]
